A compound

Properties:
* Formula: C40H60O13
* Exact mass: 748.4034
* Mol weight: 748.89

Classification:
* Phytochemical compounds > Terpenoids > Triterpenoids (C30) > Others

Name of this compound: Pfaffoside A
KEGG compound C08966

Cross-references:
* CAS: 90745-17-8
* PubChem: 11158
* KNApSAcK: C00003540
* NIKKAJI: J2.767.546H
